Reaction: Dolichol phosphate, human uterine homolog (MNXM1107956) + 10 H2O (WATER) = Dolichol, human uterine homolog (MNXM7321) + 10 phosphate (MNXM9)
Not balanced or not checked.

The same reaction in each source database:
- BiGG: Phosphate + 0.1 Dolichol, human uterine homolog = H2O H2O + 0.1 Dolichol phosphate, human uterine homolog

Names: Dolichol-phosphate phosphohydrolase, human (uterus)

Source identifiers: BiGG DOLPH_Uer
MetaNetX MNXR142812
